Curated chemical-gene interactions, Comparative Toxicogenomics Database
Organism: Mus musculus

Interactions in context:
- the compound binds to and results in decreased activity of FGFR1 protein (PMID 32866523)

Effects on cell and tissue processes:
- the compound results in decreased calcium ion homeostasis, in Serum (PMID 32866523)
- the compound results in decreased calcium ion homeostasis, in Urine (PMID 32866523)
- [the compound results in decreased calcium ion homeostasis] which results in increased abundance of Calcium, in Serum (PMID 32866523)
- [the compound results in decreased calcium ion homeostasis] which results in increased abundance of Calcium, in Urine (PMID 32866523)
- the compound results in decreased phosphate ion homeostasis, in Serum (PMID 32866523)
- [the compound results in decreased phosphate ion homeostasis] which results in increased abundance of Phosphates, in Serum (PMID 32866523)

Compound: Immunotoxins (MeSH D000922)
